Organism: Moorella thermoacetica (strain ATCC 39073 / JCM 9320)

Member: Bifunctional protein GlmU, gene glmU (Moth_0075), UniProt Q2RMC5, EC 2.7.7.23, 2.3.1.157
  alpha-D-glucosamine 1-phosphate + acetyl-CoA = N-acetyl-alpha-D-glucosamine 1-phosphate + CoA + H(+) [RHEA:13725]
  N-acetyl-alpha-D-glucosamine 1-phosphate + UTP + H(+) = UDP-N-acetyl-alpha-D-glucosamine + diphosphate [RHEA:13509]
  Cofactors: Mg(2+)
  Location: Cytoplasm
  Evidence for the pathway: by sequence model

Pathway: LPS lipid A biosynthesis (bacterial outer membrane biogenesis) in Moorella thermoacetica (strain ATCC 39073 / JCM 9320).
